Data on one enzyme class from the literature (BRENDA)
Reaction: beta-D-galactosyl-(1->4)-L-rhamnose + phosphate = L-rhamnose + alpha-D-galactose 1-phosphate

Natural substrates and products:
- beta-D-galactosyl-(1->4)-L-rhamnose + phosphate -> L-rhamnose + alpha-D-galactose 1-phosphate; Opitutus terrae [Nakajima 2010]

Substrates and products:
- in the reverse reaction, the enzyme shows higher activity on L-rhamnose derivatives than on D-glucose derivatives, no activity with lactose. The enzyme only exhibits activity on Gal 1-phosphate as a donor and not on alpha-D-glucose 1-phosphate and alpha-N-acetyl-D-glucosamine 1-phosphate. Various acceptors in the presence of Gal 1-P act as a donor using a reverse (synthetic) reaction with highest activity on L-Rha.The enzyme also exhibits activity on derivatives of L-Rha, but Oter 1377 protein shows no or very poor activity on D-GlcNAc, D-GalNAc, D-Man, D-glucosamine, L-Glc, D-Fru, D-Rib, L-Fuc, L-Ara, D-Lyx, D-glucal, sucrose, or maltose, substrate specificity, overview; Opitutus terrae [Nakajima 2010]
- phosphorylyzes neither galacto-N-biose (D-Gal-beta1,3-D-GalNAc) nor lacto-N-biose I(D-Gal-beta1,3-D-GlcNAc), thus indicating that Cphy1920 protein is not GalHexNAcP; Lachnoclostridium phytofermentans [Nakajima 2009]
- 2-deoxy-D-glucose + alpha-D-galactose 1-phosphate <=> beta-D-galactosyl-(1->4)-2-deoxy-D-glucose + phosphate (reverse (synthetic) reaction); Opitutus terrae [Nakajima 2010]
- 2-deoxy-D-glucose + alpha-D-galactose 1-phosphate <=> D-galactosyl-beta-1,3-2-deoxy-D-glucose + phosphate (when D-glucose derivatives are used as acceptors, reaction products are beta-1,3-galactosides); Lachnoclostridium phytofermentans [Nakajima 2009]
- alpha-D-galactose 1-phosphate + L-rhamnose <=> D-galactosyl-beta-1,4-L-rhamnose + phosphate (highest activity); Lachnoclostridium phytofermentans [Nakajima 2009]
- beta-D-galactosyl-(1->3)-D-glucose + phosphate <=> D-glucose + alpha-D-galactose 1-phosphate (lower activity); Opitutus terrae [Nakajima 2010]
- beta-D-galactosyl-(1->4)-L-rhamnose + phosphate <=> L-rhamnose + alpha-D-galactose 1-phosphate (preferred substrate); Opitutus terrae [Nakajima 2010]
- D-galactose + alpha-D-galactose 1-phosphate <=> beta-D-galactosyl-(1->4)-D-galactose + phosphate (reverse (synthetic) reaction); Opitutus terrae [Nakajima 2010]
- D-galactose + alpha-D-galactose 1-phosphate <=> D-galactosyl-beta-1,3-D-galactose + phosphate; Lachnoclostridium phytofermentans [Nakajima 2009]
- D-glucose + alpha-D-galactose 1-phosphate <=> beta-D-galactosyl-(1->4)-D-glucose + phosphate (reverse (synthetic) reaction); Opitutus terrae [Nakajima 2010]
- D-glucose + alpha-D-galactose 1-phosphate <=> D-galactosyl-beta-1,3-D-glucose + phosphate (when D-glucose derivatives are used as acceptors, reaction products are beta-1,3-galactosides); Lachnoclostridium phytofermentans [Nakajima 2009]
- D-xylose + alpha-D-galactose 1-phosphate <=> beta-D-galactosyl-(1->4)-D-xylose + phosphate (reverse (synthetic) reaction); Opitutus terrae [Nakajima 2010]
- L-lyxose + alpha-D-galactose 1-phosphate <=> beta-D-galactosyl-(1->4)-L-lyxose + phosphate; Lachnoclostridium phytofermentans [Nakajima 2009]
- L-lyxose + alpha-D-galactose 1-phosphate <=> beta-D-galactosyl-(1->4)-L-lyxose + phosphate (reverse (synthetic) reaction); Opitutus terrae [Nakajima 2010]
- L-mannose + alpha-D-galactose 1-phosphate <=> beta-D-galactosyl-(1->4)-L-mannose + phosphate (reverse (synthetic) reaction); Opitutus terrae [Nakajima 2010]
- L-mannose + alpha-D-galactose 1-phosphate <=> D-galactosyl-beta-1,4-L-mannose + phosphate; Lachnoclostridium phytofermentans [Nakajima 2009]
- L-rhamnose + alpha-D-galactose 1-phosphate <=> beta-D-galactosyl-(1->4)-L-rhamnose + phosphate (reverse (synthetic) reaction); Opitutus terrae [Nakajima 2010]

KM:
- 1500 mM for D-galactose (recombinant enzyme, pH 7.0, 37°C, reverse reaction); Opitutus terrae [Nakajima 2010]
- 2.1 mM for beta-D-galactosyl-(1->4)-L-rhamnose (pH 7.0, 37°C); Opitutus terrae [Nakajima 2010]
- 2.3 mM for L-rhamnose (recombinant enzyme, pH 7.0, 37°C, reverse reaction); Opitutus terrae [Nakajima 2010]
- 2.4 mM for L-rhamnose; Lachnoclostridium phytofermentans [Nakajima 2009]
- 220 mM for L-Lyxose; Lachnoclostridium phytofermentans [Nakajima 2009]
- 290 mM for 2-deoxy-D-glucose; Lachnoclostridium phytofermentans [Nakajima 2009]
- 330 mM for D-glucose (recombinant enzyme, pH 7.0, 37°C, reverse reaction); Opitutus terrae [Nakajima 2010]
- 370 mM for D-xylose (recombinant enzyme, pH 7.0, 37°C, reverse reaction); Opitutus terrae [Nakajima 2010]
- 460 mM for D-glucose; Lachnoclostridium phytofermentans [Nakajima 2009]
- 51 mM for 2-deoxy-D-glucose (recombinant enzyme, pH 7.0, 37°C, reverse reaction); Opitutus terrae [Nakajima 2010]
- 55 mM for L-Mannose (recombinant enzyme, pH 7.0, 37°C, reverse reaction); Opitutus terrae [Nakajima 2010]
- 58 mM for L-Lyxose (recombinant enzyme, pH 7.0, 37°C, reverse reaction); Opitutus terrae [Nakajima 2010]
- 610 mM for D-galactose; Lachnoclostridium phytofermentans [Nakajima 2009]
- 7.9 mM for D-galactosyl-beta-1,4-L-rhamnose; Lachnoclostridium phytofermentans [Nakajima 2009]
- 78 mM for L-Mannose; Lachnoclostridium phytofermentans [Nakajima 2009]

kcat:
- 120 s-1 for L-Lyxose; Lachnoclostridium phytofermentans [Nakajima 2009]
- 14 s-1 for L-Lyxose (recombinant enzyme, pH 7.0, 37°C, reverse reaction); Opitutus terrae [Nakajima 2010]
- 170 s-1 for L-Mannose; Lachnoclostridium phytofermentans [Nakajima 2009]
- 19 s-1 for D-xylose (recombinant enzyme, pH 7.0, 37°C, reverse reaction); Opitutus terrae [Nakajima 2010]
- 2-8 s-1 for 2-deoxy-D-glucose; Lachnoclostridium phytofermentans [Nakajima 2009]
- 24 s-1 for D-galactose; Lachnoclostridium phytofermentans [Nakajima 2009]
- 3.7 s-1 for 2-deoxy-D-glucose (recombinant enzyme, pH 7.0, 37°C, reverse reaction); Opitutus terrae [Nakajima 2010]
- 33 s-1 for D-glucose (recombinant enzyme, pH 7.0, 37°C, reverse reaction); Opitutus terrae [Nakajima 2010]
- 37 s-1 for D-galactose (recombinant enzyme, pH 7.0, 37°C, reverse reaction); Opitutus terrae [Nakajima 2010]
- 45 s-1 for D-galactosyl-beta-1,4-L-rhamnose; Lachnoclostridium phytofermentans [Nakajima 2009]
- 50 s-1 for L-rhamnose (recombinant enzyme, pH 7.0, 37°C, reverse reaction); Opitutus terrae [Nakajima 2010]
- 60 s-1 for beta-D-galactosyl-(1->4)-L-rhamnose (recombinant enzyme, pH 7.0, 37°C, forward reaction); Opitutus terrae [Nakajima 2010]
- 74 s-1 for L-rhamnose; Lachnoclostridium phytofermentans [Nakajima 2009]
- 75 s-1 for L-Mannose (recombinant enzyme, pH 7.0, 37°C, reverse reaction); Opitutus terrae [Nakajima 2010]
- 85 s-1 for D-glucose; Lachnoclostridium phytofermentans [Nakajima 2009]

kcat/KM:
- 0.024 mM-1 s-1 for D-galactose (recombinant enzyme, pH 7.0, 37°C, reverse reaction); Opitutus terrae [Nakajima 2010]
- 0.051 mM-1 s-1 for D-xylose (recombinant enzyme, pH 7.0, 37°C, reverse reaction); Opitutus terrae [Nakajima 2010]
- 0.073 mM-1 s-1 for 2-deoxy-D-glucose (recombinant enzyme, pH 7.0, 37°C, reverse reaction); Opitutus terrae [Nakajima 2010]
- 0.099 mM-1 s-1 for D-glucose (recombinant enzyme, pH 7.0, 37°C, reverse reaction); Opitutus terrae [Nakajima 2010]
- 0.25 mM-1 s-1 for L-Lyxose (recombinant enzyme, pH 7.0, 37°C, reverse reaction); Opitutus terrae [Nakajima 2010]
- 1.4 mM-1 s-1 for L-Mannose (recombinant enzyme, pH 7.0, 37°C, reverse reaction); Opitutus terrae [Nakajima 2010]
- 22 mM-1 s-1 for L-rhamnose (recombinant enzyme, pH 7.0, 37°C, reverse reaction); Opitutus terrae [Nakajima 2010]

Specific activity:
- 0.17 µmol/min/mg (recombinant enzyme, substrate D-galactose, reverse reaction, pH 7.0, 37°C); Opitutus terrae [Nakajima 2010]
- 0.37 µmol/min/mg (recombinant enzyme, substrate D-xylose, reverse reaction, pH 7.0, 37°C); Opitutus terrae [Nakajima 2010]
- 0.41 µmol/min/mg (recombinant enzyme, substrate 2-deoxy-D-glucose, reverse reaction, pH 7.0, 37°C); Opitutus terrae [Nakajima 2010]
- 0.62 µmol/min/mg (recombinant enzyme, substrate D-glucose, reverse reaction, pH 7.0, 37°C); Opitutus terrae [Nakajima 2010]
- 1.4 µmol/min/mg (recombinant enzyme, substrate L-lyxose, reverse reaction, pH 7.0, 37°C); Opitutus terrae [Nakajima 2010]
- 27 µmol/min/mg (purified recombinant enzyme, substrate beta-D-galactosyl-(1->4)-L-rhamnose, forward reaction, pH 7.0, 37°C); Opitutus terrae [Nakajima 2010]
- 29 µmol/min/mg (recombinant enzyme, substrate L-rhamnose, reverse reaction, pH 7.0, 37°C); Opitutus terrae [Nakajima 2010]
- 8.4 µmol/min/mg (recombinant enzyme, substrate L-mannose, reverse reaction, pH 7.0, 37°C); Opitutus terrae [Nakajima 2010]

Function:
- evolution (the enzyme belongs to the glycoside hydrolase family 112); Opitutus terrae [Nakajima 2010]
- physiological function (GalRhaPOt may be involved in rhamnogalacturonan I, in pectin, metabolism); Opitutus terrae [Nakajima 2010]

Localisation:
- cytosol (proteins are predicted not to possess N-terminal signal peptides); Lachnoclostridium phytofermentans [Nakajima 2009]

Subunits:
- x * 80000, recombinant C-terminally His6-tagged Oter 1377 protein, SDS-PAGE, x * 84847, recombinant C-terminally His6-tagged Oter 1377 protein, sequence calculation; Opitutus terrae [Nakajima 2010]

Molecular weight:
- 80000 Da (SDS-PAGE); Lachnoclostridium phytofermentans [Nakajima 2009]
- 80000 Da (x * 80000, recombinant C-terminally His6-tagged Oter 1377 protein, SDS-PAGE, x * 84847, recombinant C-terminally His6-tagged Oter 1377 protein, sequence calculation); Opitutus terrae [Nakajima 2010]
- 84230 Da (calculated); Lachnoclostridium phytofermentans [Nakajima 2009]
- 84847 Da (x * 80000, recombinant C-terminally His6-tagged Oter 1377 protein, SDS-PAGE, x * 84847, recombinant C-terminally His6-tagged Oter 1377 protein, sequence calculation); Opitutus terrae [Nakajima 2010]

pH optimum:
- 6-7; Opitutus terrae [Nakajima 2010]
- 6-7 (optimum activity at neutral pH); Lachnoclostridium phytofermentans [Nakajima 2009]

pH range:
- 5-9 (activity range, profile, overview); Opitutus terrae [Nakajima 2010]

Temperature optimum:
- 50 °C; Opitutus terrae [Nakajima 2010]

Temperature range:
- 10-55 °C (activity range, profile, overview); Opitutus terrae [Nakajima 2010]

pH stability:
- 5-9 (recombinant C-terminally His6-tagged Oter 1377 protein, stable at); Opitutus terrae [Nakajima 2010]

Thermal stability:
- 37 °C (protein is thermostable up to 37°C); Lachnoclostridium phytofermentans [Nakajima 2009]
- 45 °C (recombinant C-terminally His6-tagged Oter 1377 protein, 30 min, 90% activity remaining); Opitutus terrae [Nakajima 2010]

Cloning:
- DNA and amino acid sequence determination and analysis, phylogenetic tree, cloning of the modified oter 1377 gene from plasmid pUC57 to pET-30a(+) and expression as C-terminally His6-tagged protein in Escherichia coli strain BL21(DE3); Opitutus terrae [Nakajima 2010]
- expressed in Escherichia coli BL21(DE3); Lachnoclostridium phytofermentans [Nakajima 2009]

Purification:
- recombinant C-terminally His6-tagged Oter 1377 protein from Escherichia coli strain BL21(DE3) by nickel affinity chromatography and ultrafiltration; Opitutus terrae [Nakajima 2010]

Application:
- synthesis (suitable catalyst for practical syntheses of oligosaccharides); Lachnoclostridium phytofermentans [Nakajima 2009]

Enzyme: EC 2.4.1.247: beta-D-galactosyl-(1->4)-L-rhamnose phosphorylase.
Class: Transferases > Glycosyltransferases > Hexosyltransferases
Synonyms: cphy1920 protein, D-galactosyl-beta-1,4-L-rhamnose phosphorylase, D-galactosyl-beta1->4-L-rhamnose phosphorylase, GalRhaP, Oter 1377 protein
Protein:
- gene oter 1377; Opitutus terrae [Nakajima 2010]
- Cphy_1920 (A9KHK4) (bacterium possesses three GalHexNAcP homologous genes, cphy1920 gene; anaerobic cellulolytic bacterium); Lachnoclostridium phytofermentans [Nakajima 2009]
Names used:
- cphy1920 protein; Lachnoclostridium phytofermentans [Nakajima 2009]
- D-galactosyl-beta-1,4-L-rhamnose phosphorylase; Lachnoclostridium phytofermentans [Nakajima 2009]
- D-galactosyl-beta1->4-L-rhamnose phosphorylase; Opitutus terrae [Nakajima 2010]
- GalRhaP; Lachnoclostridium phytofermentans, Opitutus terrae [Nakajima 2009, Nakajima 2010]
- Oter 1377 protein; Opitutus terrae [Nakajima 2010]

References:
[Nakajima 2009] Nakajima, M.; Nishimoto, M.; Kitaoka, M. Characterization of three beta-galactoside phosphorylases from clostridium phytofermentans: discovery of D-galactosyl-beta1,4-L-rhamnose phosphorylase (2009), J. Biol. Chem., 284, 19220-19227.
[Nakajima 2010] Nakajima, M.; Nishimoto, M.; Kitaoka, M. Characterization of D-galactosyl-beta1->4-L-rhamnose phosphorylase from Opitutus terrae (2010), Enzyme Microb. Technol., 46, 315-319.